# NR3C1 (nuclear receptor subfamily 3 group C member 1)

Organism: Homo sapiens
Source: OmniPath curated transcription factor targets

Targets, with the resources that list them (402):
- ABCC3: DoRothEA, ENCODE-proximal, ReMap
- ACIN1: ENCODE-proximal
- ADRA1B: ENCODE-proximal
- AFP (alpha fetoprotein): CollecTRI, DoRothEA, ExTRI, GEREDB, NTNU.Curated, PAZAR; PMID 1708774, 1723485, 11549270, 1689301
- AHNAK: DoRothEA, ENCODE-proximal, ReMap
- AJUBA: ENCODE-proximal
- AKR1B10 (aldo-keto reductase family 1 member B10): ENCODE-proximal
- AKR1C2: ENCODE-proximal
- AKT1S1: ENCODE-proximal
- ALDH3A1: ENCODE-proximal
- ALDH3B1: ENCODE-proximal
- ALOXE3: ENCODE-proximal
- AMIGO2 (adhesion molecule with Ig like domain 2): ENCODE-proximal
- ANAPC2: ENCODE-proximal
- ANGPTL4 (angiopoietin like 4): CollecTRI, ENCODE-proximal, ExTRI, NTNU.Curated; PMID 19628874
- ANKRD1: ENCODE-proximal
- ANKRD30BL: ENCODE-proximal
- ANPEP: ENCODE-proximal
- ANXA2: DoRothEA, ENCODE-proximal, ReMap
- AP5S1: ENCODE-proximal
- ARHGEF39 (Rho guanine nucleotide exchange factor 39): ENCODE-proximal
- ARMC12: ENCODE-proximal
- ARRB1: ENCODE-proximal
- ARRDC1: ENCODE-proximal
- ARRDC1-AS1: ENCODE-proximal
- ASXL1 (ASXL transcriptional regulator 1): ENCODE-proximal
- ATF2 (activating transcription factor 2): ARACNe-GTEx, CollecTRI, DoRothEA, TRRUST; PMID 17016446
- ATG4B: ENCODE-proximal
- ATP1B1 (ATPase Na+/K+ transporting subunit beta 1): CollecTRI, DoRothEA, DoRothEA-A, GEREDB, HTRI, HTRIdb, SIGNOR, TRRUST; PMID 10329476, 11216640, 9694812
- AURKA: ENCODE-proximal
- AVPI1: ENCODE-proximal
- AXL: ENCODE-proximal
- B4GALT1: ENCODE-proximal
- BAD: CollecTRI, DoRothEA, TRRUST; PMID 17496926
- BAIAP2: DoRothEA, ENCODE-proximal, ReMap
- BANP: ENCODE-proximal
- BAX: CollecTRI, DoRothEA, TRRUST; PMID 17496926
- BBC3: ENCODE-proximal
- BCL2L1: CollecTRI, ENCODE-proximal, ExTRI, NTNU.Curated; PMID 12637494, 21723861
- BCL2L2: ENCODE-proximal
- BCL3: ENCODE-proximal
- BCL9L: ENCODE-proximal
- BGLAP: CollecTRI, DoRothEA, DoRothEA-A, ExTRI, HTRI, HTRIdb, NTNU.Curated, TRRUST; PMID 2038339, 8213259, 8218210, 9303434, 9388207
- BHLHE40: DoRothEA, ENCODE-proximal, ReMap
- BLOC1S1: ENCODE-proximal
- BORCS6: ENCODE-proximal
- BRCA1: CollecTRI, DoRothEA, ExTRI, NTNU.Curated, TRRUST; PMID 22328717
- C10orf62: ENCODE-proximal
- C11orf86: ENCODE-proximal
- C11orf91: ENCODE-proximal
- C14orf119: ENCODE-proximal
- C19orf33 (chromosome 19 open reading frame 33): ENCODE-proximal
- C1orf174: ENCODE-proximal
- C1orf198: ENCODE-proximal
- C1RL: ENCODE-proximal
- C5AR1: ENCODE-proximal
- CA9 (carbonic anhydrase 9): ENCODE-proximal
- CALD1: CollecTRI, DoRothEA, ENCODE-proximal, ExTRI, GEREDB, NTNU.Curated, ReMap, TRRUST; PMID 18772142, 19564873
- CAMKK1: ENCODE-proximal
- CAPN2: DoRothEA, ENCODE-proximal, ReMap
- CASTOR1: ENCODE-proximal
- CCDC124: ENCODE-proximal
- CCDC174: ENCODE-proximal
- CCL20: ENCODE-proximal
- CCN5: CollecTRI, ENCODE-proximal, ExTRI; PMID 22765757
- CCND1 (cyclin D1): CollecTRI, DoRothEA, ExTRI, NTNU.Curated, TRRUST; PMID 16644723, 18097517
- CCND3: CollecTRI, DoRothEA, TRRUST; PMID 9154817
- CCT4: ENCODE-proximal
- CD109: ENCODE-proximal
- CDK12: ENCODE-proximal
- CDK4: CollecTRI, DoRothEA, TRRUST; PMID 9154817
- CDK6: ARACNe-GTEx, CollecTRI, DoRothEA, ReMap, TRRUST; PMID 9154817
- CDKN1A (cyclin dependent kinase inhibitor 1A): CollecTRI, DoRothEA, ENCODE-proximal, ExTRI, GEREDB, NTNU.Curated, TRRUST; PMID 10413457, 11080152, 12969137, 15466360, 17989362, 9442037, 9873044
- CEACAM16: ENCODE-proximal
- CEBPA: CollecTRI, SIGNOR; PMID 11279134, 27777311
- CEBPD: CollecTRI, SIGNOR; PMID 10649448, 1840554
- CENPU: ENCODE-proximal
- CHMP4A: ENCODE-proximal
- CIDEC: ENCODE-proximal
- CKB: ENCODE-proximal
- CLCF1: ENCODE-proximal
- CLDND2: ENCODE-proximal
- COQ8B: ENCODE-proximal
- COX11: ENCODE-proximal
- CPLX2: DoRothEA, ENCODE-proximal, ReMap
- CRH: CollecTRI, ExTRI, NTNU.Curated, PAZAR; PMID 10517666, 15112058, 18006628, 22039522, 22232675, 23671328, 24065704, 24346134 and 3 more
- CRIP2: ENCODE-proximal
- CSAD: ENCODE-proximal
- CSF1R (colony stimulating factor 1 receptor): CollecTRI, DoRothEA, GEREDB, TRRUST; PMID 11891846, 15118624
- CSF3: ENCODE-proximal
- CSNK1D: ENCODE-proximal
- CSTF1: ENCODE-proximal
- CTU2: ENCODE-proximal
- CUEDC1: DoRothEA, ENCODE-proximal, ReMap
- CWC25: ENCODE-proximal
- CXXC1: ENCODE-proximal
- CYCS (cytochrome c, somatic): ENCODE-proximal
- CYP19A1: CollecTRI, DoRothEA, ExTRI, GEREDB, NTNU.Curated, TRRUST; PMID 10715546, 15072557, 16740737, 22705581, 2347895, 3347052
- CYP4F3: ENCODE-proximal
- DCAF11: ENCODE-proximal
- DDIT4: DoRothEA, ENCODE-proximal, ReMap
- DDX51: ENCODE-proximal
- DECR1: ENCODE-proximal
- DENR: ENCODE-proximal
- DGCR6: ENCODE-proximal
- DHRS1: ENCODE-proximal
- DHRS2: ENCODE-proximal
- DNAJC5B: DoRothEA, ENCODE-proximal, ReMap
- DUSP1: CollecTRI, DoRothEA, ENCODE-proximal, ExTRI, HTRI, HTRIdb, NTNU.Curated; PMID 17513787, 18682532, 20858750, 23572530, 24418482
- DVL2: ENCODE-proximal
- DYNC2I1: ENCODE-proximal
- E2F6: ENCODE-proximal
- EFTUD2: ENCODE-proximal
- EGLN2: ENCODE-proximal
- EHMT1: DoRothEA, ENCODE-proximal, ReMap
- EIF2B1: ENCODE-proximal
- ELK1: CollecTRI, DoRothEA, TRRUST; PMID 17016446
- ELL2 (elongation factor for RNA polymerase II 2): ENCODE-proximal
- ELN: ENCODE-proximal
- EMC9: ENCODE-proximal
- ENTPD2: ENCODE-proximal
- ERCC6L2: ENCODE-proximal
- ERF: ENCODE-proximal
- ETFB: ENCODE-proximal
- ETS1: CollecTRI, DoRothEA, ReMap, TRRUST; PMID 17016446
- FANK1: ENCODE-proximal
- FASN: ENCODE-proximal
- FBXL19-AS1: ENCODE-proximal
- FBXO31: ENCODE-proximal
- FGF18: ENCODE-proximal
- FKBP5: CollecTRI, DoRothEA, ENCODE-proximal, GEREDB, ReMap; PMID 12519866, 18524780
- FOSL2: ENCODE-proximal
- FOXO3: CollecTRI, DoRothEA, HOCOMOCO, ReMap, SIGNOR; PMID 22848740
- FTH1: ENCODE-proximal
- G6PC1: CollecTRI, ExTRI, NTNU.Curated, SIGNOR; PMID 16037130, 22457708, 26652733
- GATC: ENCODE-proximal
- GGT5: ENCODE-proximal
- GIP: ENCODE-proximal
- GMPR2: ENCODE-proximal
- GPRC5A (G protein-coupled receptor class C group 5 member A): ENCODE-proximal
- GPRIN2: ENCODE-proximal
- GRAMD1A: ENCODE-proximal
- GRAMD4: ENCODE-proximal
- GSG1: ENCODE-proximal
- GTF2H3: ENCODE-proximal
- GZMA: CollecTRI, DoRothEA, HTRI, HTRIdb; PMID 17180578
- H1-0: ENCODE-proximal
- H1-1: ENCODE-proximal
- H1-6: ENCODE-proximal
- H2AC14: ENCODE-proximal
- H2AC20: ENCODE-proximal
- H2AC21: ENCODE-proximal
- H2AC6: ENCODE-proximal
- H2AC7: ENCODE-proximal
- H2AC8: ENCODE-proximal
- H2AJ: ENCODE-proximal
- H2BC14: ENCODE-proximal
- H2BC21: ENCODE-proximal
- H2BC6: ENCODE-proximal
- H3C3: ENCODE-proximal
- H4C9: ENCODE-proximal
- HAPLN2: ENCODE-proximal
- HDAC7: ENCODE-proximal
- HES1 (hes family bHLH transcription factor 1): CollecTRI, ENCODE-proximal, ExTRI, GEREDB, NTNU.Curated; PMID 18762022
- HES7 (hes family bHLH transcription factor 7): ENCODE-proximal
- HEXA: ENCODE-proximal
- HEXA-AS1: ENCODE-proximal
- HIF3A: ENCODE-proximal
- HIP1: ENCODE-proximal
- HNF4A: CollecTRI, NTNU.Curated, SIGNOR; PMID 17978169, 24399729
- HNRNPL: ENCODE-proximal
- HRCT1: ENCODE-proximal
- HRH1: CollecTRI, DoRothEA, ExTRI, NTNU.Curated, TRRUST; PMID 24535227
- HSD11B2: CollecTRI, DoRothEA, ExTRI, NTNU.Curated, TRRUST; PMID 17551100
- ID1 (inhibitor of DNA binding 1): ENCODE-proximal
- IDH3B: ENCODE-proximal
- IL27: ENCODE-proximal
- IPO4: ENCODE-proximal
- IQCE: ENCODE-proximal
- IRAK3: CollecTRI, ENCODE-proximal, SIGNOR; PMID 25585690
- IRF2BPL: ENCODE-proximal
- ITGA5: ENCODE-proximal
- ITGB1: DoRothEA, ENCODE-proximal, ReMap
- ITGB8: ENCODE-proximal
- ITPKC (inositol-trisphosphate 3-kinase C): ENCODE-proximal
- JPH2: ENCODE-proximal
- JRK: ENCODE-proximal
- JUN: CollecTRI, DoRothEA, ExTRI, FANTOM4, GEREDB, NTNU.Curated, SIGNOR; PMID 20499359, 2169353, 8639160, 9731701
- JUNB: ENCODE-proximal
- KANSL3: ENCODE-proximal
- KAT7: ENCODE-proximal
- KIF21A: ENCODE-proximal
- KIFC3: ENCODE-proximal
- KLF5: CollecTRI, SIGNOR; PMID 27777311
- KLF9: CollecTRI, DoRothEA, ENCODE-proximal, ReMap, SIGNOR; PMID 27777311
- KPNB1: ENCODE-proximal
- KRT18: ENCODE-proximal
- KRT5: ENCODE-proximal
- KRT7: ENCODE-proximal
- KRT8: DoRothEA, ENCODE-proximal, ReMap
- KRT80: ENCODE-proximal
- LAMA5: ENCODE-proximal
- LAMP1: ENCODE-proximal
- LDHA: ENCODE-proximal
- LEKR1: ENCODE-proximal
- LEMD2: ENCODE-proximal
- LINC00473: ENCODE-proximal
- LINC03042: ENCODE-proximal
- LRRC14: ENCODE-proximal
- LRRC24 (leucine rich repeat containing 24): ENCODE-proximal
- LRSAM1: ENCODE-proximal
- LTBR: CollecTRI, ENCODE-proximal, ExTRI, NTNU.Curated; PMID 11399522
- MAOA: CollecTRI, DoRothEA, ExTRI, GOA, NTNU.Curated, PAZAR, TRRUST; PMID 16728402
- MAP1LC3B: ENCODE-proximal
- MDP1: ENCODE-proximal
- MED29: ENCODE-proximal
- METTL3: ENCODE-proximal
- MFSD2A: ENCODE-proximal
- MGME1: ENCODE-proximal
- MIR22HG: ENCODE-proximal
- MKKS: ENCODE-proximal
- MRPL38: ENCODE-proximal
- MRPL52: ENCODE-proximal
- MRPS5: ENCODE-proximal
- MSI2 (musashi RNA binding protein 2): DoRothEA, ENCODE-proximal, ReMap
- MT1L: ENCODE-proximal
- MT1X: ENCODE-proximal
- MT2A: CollecTRI, ENCODE-proximal, ExTRI, NTNU.Curated; PMID 23508109
- MTRNR2L1: ENCODE-proximal
- MUC4: CollecTRI, DoRothEA, TRRUST; PMID 11418607
- MYEOV: ENCODE-proximal
- NBPF1: ENCODE-proximal
- NCOA1: CollecTRI, SIGNOR; PMID 9590696
- NDUFA10: ENCODE-proximal
- NEDD8: ENCODE-proximal
- NEDD9: DoRothEA, ENCODE-proximal, ReMap
- NFIL3: CollecTRI, ExTRI, NTNU.Curated, SIGNOR; PMID 19805059, 23425966
- NFKB1: CollecTRI, DoRothEA, SIGNOR, TRRUST; PMID 17016446, 8639160
- NFKBIA: CollecTRI, ENCODE-proximal, ExTRI, NTNU.Curated, SIGNOR; PMID 11694573, 12361720, 15879558, 7569975
- NGDN: ENCODE-proximal
- NIBAN2: DoRothEA, ENCODE-proximal, ReMap
- NKG7: ENCODE-proximal
- NKPD1: ENCODE-proximal
- NLE1: ENCODE-proximal
- NOC4L: ENCODE-proximal
- NOL3: ENCODE-proximal
- NOP9: ENCODE-proximal
- NOXO1: ENCODE-proximal
- NPY4R: ENCODE-proximal
- NR1I2: CollecTRI, DoRothEA, ExTRI, GEREDB, NTNU.Curated, TRRUST; PMID 12815172, 18332045, 19956653
- NR1I3: CollecTRI, DoRothEA, DoRothEA-A, FANTOM4, GEREDB, HTRI, HTRIdb; PMID 12511605, 15382119, 16608920, 19630272
- NR3C1: CollecTRI, DoRothEA, ExTRI, FANTOM4, HTRI, HTRIdb, NTNU.Curated, TRRUST; PMID 11038247, 14684580, 16263717, 20018896, 20419394, 22516378, 9022717
- NR4A1: CollecTRI, ENCODE-proximal, SIGNOR; PMID 15591535
- NUP153 (nucleoporin 153): ENCODE-proximal
- NUP85: ENCODE-proximal
- PABPN1: ENCODE-proximal
- PAF1 (PAF1 component of Paf1/RNA polymerase II complex): ENCODE-proximal
- PARD6B (par-6 family cell polarity regulator beta): ENCODE-proximal
- PAX8: ENCODE-proximal
- PCED1B: ENCODE-proximal
- PCIF1: ENCODE-proximal
- PCK2: ENCODE-proximal
- PDLIM1: DoRothEA, ENCODE-proximal, ReMap
- PER1: CollecTRI, DoRothEA, ENCODE-proximal, ReMap, SIGNOR; PMID 19805059
- PER2: CollecTRI, SIGNOR; PMID 19805059
- PHYHD1: ENCODE-proximal
- PLA2G4A (phospholipase A2 group IVA): CollecTRI, DoRothEA, ExTRI, HTRI, HTRIdb, NTNU.Curated; PMID 17901074
- PLEC: DoRothEA, ENCODE-proximal, HOCOMOCO, JASPAR, ReMap
- PLEKHA7: DoRothEA, ENCODE-proximal, ReMap
- PLEKHG2 (pleckstrin homology and RhoGEF domain containing G2): ENCODE-proximal
- PMF1: ENCODE-proximal
- PNMT: CollecTRI, ENCODE-proximal, ExTRI, NTNU.Curated; PMID 12021400, 15240394, 19539715, 9795195
- PNN: ENCODE-proximal
- PNRC1: CollecTRI, DoRothEA, TRRUST; PMID 10894149
- POLR2L: ENCODE-proximal
- PON2: ENCODE-proximal
- PPFIBP1: ENCODE-proximal
- PPIG: CollecTRI, DoRothEA, TRRUST; PMID 20482443
- PPP1R3E: ENCODE-proximal
- PPP4R3B: ENCODE-proximal
- PRMT5 (protein arginine methyltransferase 5): ENCODE-proximal
- PRR15L: ENCODE-proximal
- PSCA: ENCODE-proximal
- PSG6: ENCODE-proximal
- PSMB11: ENCODE-proximal
- PSMB5: ENCODE-proximal
- PSMD12 (proteasome 26S subunit, non-ATPase 12): ENCODE-proximal
- PSME2: ENCODE-proximal
- PTGS1: CollecTRI, DoRothEA, ExTRI, NTNU.Curated, TRRUST; PMID 18599619, 19570036
- PTPRJ (protein tyrosine phosphatase receptor type J): DoRothEA, ENCODE-proximal, HOCOMOCO, JASPAR, ReMap
- PYGB: ENCODE-proximal
- RAB7A: ENCODE-proximal
- RABEP1: ENCODE-proximal
- RAPGEF3: ENCODE-proximal
- RARA: ENCODE-proximal
- RASSF4: ENCODE-proximal
- RBM39: ENCODE-proximal
- RBM42: ENCODE-proximal
- RECQL4: ENCODE-proximal
- RFESD: ENCODE-proximal
- RHEX: ENCODE-proximal
- RHOB: CollecTRI, ENCODE-proximal, GEREDB; PMID 19278840
- RHOBTB2 (Rho related BTB domain containing 2): ENCODE-proximal
- RLN1: CollecTRI, DoRothEA, DoRothEA-A, HTRI, HTRIdb, TRRUST; PMID 15149733
- RLN2: CollecTRI, DoRothEA, DoRothEA-A, ExTRI, HTRI, HTRIdb, NTNU.Curated, TRRUST; PMID 15149733, 19289144
- RNF130: ENCODE-proximal
- RNF151: ENCODE-proximal
- RNF166: ENCODE-proximal
- RPH3AL: ENCODE-proximal
- RPL12: ENCODE-proximal
- RPS11: ENCODE-proximal
- RPS16: ENCODE-proximal
- RPS19: ENCODE-proximal
- RPS2: ENCODE-proximal
- RPS6KA3: CollecTRI, DoRothEA, TRRUST; PMID 11705993
- RXRB: ENCODE-proximal
- S100A10: CollecTRI, ENCODE-proximal, ExTRI, NTNU.Curated; PMID 18440154, 21367534
- S100P: CollecTRI, DoRothEA, ExTRI, HOCOMOCO, NTNU.Curated, TRRUST; PMID 20155429, 21751241
- SCNN1A: CollecTRI, DoRothEA, DoRothEA-A, ENCODE-proximal, ExTRI, GEREDB, HOCOMOCO, HTRI, HTRIdb, JASPAR, NTNU.Curated, TRRUST; PMID 10212217, 10419459, 11266509, 11390395
- SERPINE1: CollecTRI, ENCODE-proximal, ExTRI, GEREDB, NTNU.Curated; PMID 10518526, 12902338, 16423881
- SF3B6: ENCODE-proximal
- SH2D6: ENCODE-proximal
- SIK1: ENCODE-proximal
- SKIL (SKI like proto-oncogene): ENCODE-proximal
- SLC10A2: CollecTRI, DoRothEA, ExTRI, GEREDB, NTNU.Curated, TRRUST; PMID 14684580, 16123152
- SLC19A2: CollecTRI, ENCODE-proximal, GOA; PMID 17081986
- SLC22A5 (solute carrier family 22 member 5): ENCODE-proximal
- SLC25A45: ENCODE-proximal
- SLC33A2: ENCODE-proximal
- SLC39A7: ENCODE-proximal
- SLC45A4: ENCODE-proximal
- SLC7A5: ENCODE-proximal
- SLX4IP: DoRothEA, ENCODE-proximal, ReMap
- SMAD3: DoRothEA, ENCODE-proximal, ReMap
- SMARCD2: ENCODE-proximal
- SNX16: ENCODE-proximal
- SNX5: ENCODE-proximal
- SOX12: ENCODE-proximal
- SPG7: ENCODE-proximal
- SPP1: CollecTRI, DoRothEA, TRRUST; PMID 11126367
- SRF: CollecTRI, DoRothEA, TRRUST; PMID 17016446
- SSNA1 (SS nuclear autoantigen 1): ENCODE-proximal
- SSU72: ENCODE-proximal
- STAT1: CollecTRI, DoRothEA, TRRUST; PMID 17016446
- STOM: ENCODE-proximal
- STRIP1: ENCODE-proximal
- STX5: ENCODE-proximal
- STXBP4: ENCODE-proximal
- SUDS3: ENCODE-proximal
- SULT2B1: DoRothEA, ENCODE-proximal, ReMap
- TAT: CollecTRI, DoRothEA, ExTRI, GEREDB, HOCOMOCO, NTNU.Curated, TRRUST; PMID 12815172, 15310238, 15459252, 18177856, 22465009, 8094667, 9210406
- TBC1D17: ENCODE-proximal
- TBL3: ENCODE-proximal
- TCAP: ENCODE-proximal
- TCIM: ENCODE-proximal
- TDO2: CollecTRI, ExTRI, GEREDB, NTNU.Curated, SIGNOR; PMID 16272140, 17622221, 19003156
- THAP4: ENCODE-proximal
- THTPA: ENCODE-proximal
- TIMELESS: CollecTRI, SIGNOR; PMID 19805059
- TIMM22: ENCODE-proximal
- TINF2: CollecTRI, ENCODE-proximal, ExTRI, NTNU.Curated; PMID 23342266
- TM9SF1: ENCODE-proximal
- TM9SF4 (transmembrane 9 superfamily member 4): ENCODE-proximal
- TMEM14C: ENCODE-proximal
- TMEM18: ENCODE-proximal
- TMSB10: ENCODE-proximal
- TNFRSF1A: ENCODE-proximal
- TNS2: ENCODE-proximal
- TNS4 (tensin 4): ENCODE-proximal
- TP53: CollecTRI, DoRothEA, TRRUST; PMID 17016446
- TP53I3: ENCODE-proximal
- TPM1: ENCODE-proximal
- TRIAP1 (TP53 regulated inhibitor of apoptosis 1): ENCODE-proximal
- TRIB1: ENCODE-proximal
- TRIM48: ENCODE-proximal
- TRMT61A: ENCODE-proximal
- TRMT61B: ENCODE-proximal
- TRNP1 (TMF1 regulated nuclear protein 1): ENCODE-proximal
- TSN: ENCODE-proximal
- TSPAN4: ENCODE-proximal
- TXNRD1 (thioredoxin reductase 1): DoRothEA, ENCODE-proximal, ReMap
- UBC: ENCODE-proximal
- UGT1A1 (UDP glucuronosyltransferase family 1 member A1): CollecTRI, DoRothEA, ExTRI, GEREDB, NTNU.Curated, SIGNOR, TRRUST; PMID 15557560, 16817017, 18172616, 19541828
- UNC45B: ENCODE-proximal
- UQCRHL: ENCODE-proximal
- USP31 (ubiquitin specific peptidase 31): ENCODE-proximal
- VAMP2: ENCODE-proximal
- VCF1: ENCODE-proximal
- VDAC2: ENCODE-proximal
- VEGFD: CollecTRI, DoRothEA, HTRI, HTRIdb; PMID 18199540
- WDR74: ENCODE-proximal
- YIF1B: ENCODE-proximal
- YWHAQ: ENCODE-proximal
- ZFAND5: ENCODE-proximal
- ZFP36: ENCODE-proximal
- ZNF335: ENCODE-proximal
- ZNF341: ENCODE-proximal
- ZNF579: ENCODE-proximal
- ZNF595: ENCODE-proximal
- ZNF624: ENCODE-proximal
- ZNF718: ENCODE-proximal
- ZNF740: ENCODE-proximal
